MetaCyc pathway: wybutosine biosynthesis

6 reactions in ModelSEED biochemistry, ordered through shared intermediates.

1. rxn45746 | unnamed reaction | S-Adenosyl-L-methionine + 16S-rRNA-guanine-1207 <=> S-Adenosyl-homocysteine + H+ + tRNA containing N1-methylguanine | EC 2.1.1.228
2. rxn44895 | unnamed reaction | S-Adenosyl-L-methionine + Pyruvate + tRNA containing N1-methylguanine <=> H2O + CO2 + L-Methionine + 5'-Deoxyadenosine + tRNAPhe-Containing-4-demethylwyosine-37 | EC 4.1.3.44
3. rxn41369 | unnamed reaction | S-Adenosyl-L-methionine + tRNAPhe-Containing-4-demethylwyosine-37 <=> H+ + 5-Methylthioadenosine + yW-86 | EC 2.5.1.114
4. rxn46873 | unnamed reaction | S-Adenosyl-L-methionine + yW-86 <=> S-Adenosyl-homocysteine + H+ + yW-72 | EC 2.1.1.282
5. rxn43348 | unnamed reaction | S-Adenosyl-L-methionine + yW-72 <=> S-Adenosyl-homocysteine + yW-58 | EC 2.1.1.290
6. rxn40525 | unnamed reaction | CO2 + S-Adenosyl-L-methionine + yW-58 <=> S-Adenosyl-homocysteine + 2 H+ + tRNAPhe-wybutosine | EC 2.3.1.231

Classes: Nucleic Acid Processing; Macromolecule Modification

Contains: 7-(3-amino-3-carboxypropyl)-wyosine biosynthesis